Pgpep1 (MGI:MGI:1913772)
Organism: Mus musculus
Type: Gene Ontology causal activity model

Annotated activities:
- Pgpep1 acts causally upstream of or within proteolysis [PMID 12651114]
- Pgpep1 has peptidase activity [PMID 12651114]